Automatic matches of the figure's words to Homo sapiens gene names (unchecked): XBP1, ELF2, ATF4, EIF2A, ATF6

Caption: UPR signaling in mammals and fungi. Top: The mammalian UPR comprises three ER-transmembrane sensors that are activated by the accumulation of unfolded proteins in the ER lumen: IRE1, PERK and ATF6. The IRE1 protein has a cytosolic region containing both kinase (K) and RNase (R) domains. Upon activation, the RNase cleaves an intron (shown in red) from the XBP1u (unspliced) mRNA. The resulting XBP1s (spliced) mRNA contains a translational frame-shift that directs the synthesis of the XBP1 transcription factor required for UPR target gene induction in the nucleus. The PERK sensor contains a cytosolic kinase domain which, when activated, phosphorylates eIF2α (eukaryotic initiation factor 2 alpha), resulting in a global attenuation of protein synthesis that serves to reduce further influx of client proteins into the ER. However, the mRNA encoding the ATF4 transcription factor is able to bypass this translational block, allowing it to contribute to the transcriptional rewiring necessary to restore ER homeostasis. The ATF6 sensor has a cytosolic transcription factor domain (ATF6p50). Upon activation, the protein moves to the Golgi apparatus, where the ATF6p50 transcription factor is released from the sensor by the activity of site-1 protease (S1p) and site-2 protease (S2p). Bottom: The UPR pathway in A. fumigatus. Unfolded proteins activate the IreA RNase to cleave an intron from the hacAu mRNA, creating a frame-shift in the resulting hacAi mRNA that translates the HacA transcription factor (the canonical pathway). Both canonical and non-canonical functions for IreA contribute to the expression of virulence-related traits, which jointly support both pathogenicity during infection and resistance to antifungal drugs.
Paper: Cell death induction in Aspergillus fumigatus: accentuating drug toxicity through inhibition of the unfolded protein response (UPR). José P. Guirao-Abad, et al. Curr Res Microb Sci. 2022;3:100119. PMC9325865, F1
Pathway figure: Cell death induction in Aspergillus fumigatus: accentuating drug toxicity through inhibition of the unfolded protein response (UPR)
